Lipoprotein biosynthesis (N-acyl transfer) in Mesorhizobium japonicum (strain LMG 29417 / CECT 9101 / MAFF 303099) (Mesorhizobium loti (strain MAFF 303099))

Class: Protein modification

Member: Apolipoprotein N-acyltransferase, gene lnt (mlr5543), UniProt Q98BJ6, EC 2.3.1.269
  N-terminal S-1,2-diacyl-sn-glyceryl-L-cysteinyl-[lipoprotein] + a glycerophospholipid = N-acyl-S-1,2-diacyl-sn-glyceryl-L-cysteinyl-[lipoprotein] + a 2-acyl-sn-glycero-3-phospholipid + H(+) [RHEA:48228]
  Location: Cell inner membrane; Multi-pass membrane protein
  Function: Catalyzes the phospholipid dependent N-acylation of the N-terminal cysteine of apolipoprotein, the last step in lipoprotein maturation.
  Evidence for the pathway: by sequence model
